Participants:
- hancockiamide A [hancockiamide A (1+)]: CHEBI:231788; formula C29H33N2O4, charge 1; SMILES COc1cc(C[C@H]2C[NH2+][C@@H](Cc3ccccc3)CN2C(=O)/C=C/c2ccccc2)cc(OC)c1O
- acetyl-CoA [acetyl-CoA(4−)]: CHEBI:57288; formula C23H34N7O17P3S, charge -4; SMILES CC(=O)SCCNC(=O)CCNC(=O)[C@H](O)C(C)(C)COP(=O)([O-])OP(=O)([O-])OC[C@H]1O[C@@H](n2cnc3c(N)ncnc32)[C@H](O)[C@@H]1OP(=O)([O-])[O-]
- hancockiamide B: CHEBI:221688; formula C31H34N2O5, charge 0; SMILES COc1cc(C[C@H]2CN(C(C)=O)[C@@H](Cc3ccccc3)CN2C(=O)/C=C/c2ccccc2)cc(OC)c1O
- CoA [coenzyme A(4−)]: CHEBI:57287; formula C21H32N7O16P3S, charge -4; SMILES CC(C)(COP(=O)([O-])OP(=O)([O-])OC[C@H]1O[C@@H](n2cnc3c(N)ncnc32)[C@H](O)[C@@H]1OP(=O)([O-])[O-])[C@@H](O)C(=O)NCCC(=O)NCCS
- H(+) [hydron]: CHEBI:15378; formula H, charge 1; SMILES [H+]
Reaction SMILES (left to right): COC1=CC(C[C@H]2C[NH2+][C@@H](CC3=CC=CC=C3)CN2C(=O)/C=C/C2=CC=CC=C2)=CC(OC)=C1O.CC(=O)SCCNC(=O)CCNC(=O)[C@H](O)C(C)(C)COP(=O)([O-])OP(=O)([O-])OC[C@H]1O[C@@H](N2C=NC3=C2N=CN=C3N)[C@H](O)[C@@H]1OP(=O)([O-])[O-]>>COC1=CC(C[C@H]2CN(C(C)=O)[C@@H](CC3=CC=CC=C3)CN2C(=O)/C=C/C2=CC=CC=C2)=CC(OC)=C1O.CC(C)(COP(=O)([O-])OP(=O)([O-])OC[C@H]1O[C@@H](N2C=NC3=C2N=CN=C3N)[C@H](O)[C@@H]1OP(=O)([O-])[O-])[C@@H](O)C(=O)NCCC(=O)NCCS.[H+]
Status: approved, chemically balanced.

Enzymes curated in Swiss-Prot (1 proteins, 1 organisms):
- Aspergillus hancockii: O-acetyltransferase hkm3 (P0DUL1; physiological direction left-to-right; experimental; PMID:33242032)

Literature: PMID:33242032

These participants make up RHEA:81139: hancockiamide A + acetyl-CoA = hancockiamide B + CoA + H(+)
